superpathway of cytosolic glycolysis (plants), pyruvate dehydrogenase and TCA cycle in Arabidopsis thaliana
Subsystem of Published model iRS1597, a genome-scale metabolic model of Arabidopsis thaliana. It holds 1 reaction and 1 gene.
The model file names no subsystems; reactions are grouped by the subsystem or pathway that their identifiers have in BiGG, VMH, KEGG or MetaCyc, so a group may be only a fragment of its pathway.

1. 2-Oxoglutarate dehydrogenase complex (R08549_c)
   NAD+ + CoA + 2-Oxoglutarate <=> NADH + CO2 + Succinyl-CoA  (cytoplasm)
   Genes: AT5G65750